# PIP
Organism: Homo sapiens
Protein name: Prolactin-inducible protein

Receptors in cell-cell communication lists:
CD4 (T-cell surface glycoprotein CD4): listed by Baccin 2019 (via LIANA), CellTalkDB, Cellinker (via LIANA), ConnectomeDB2025, LIANA consensus, LRdb, NicheNet v2, OmniPath ligrecextra, Ramilowski 2015, connectomeDB2020, iTALK; secreted ligand; literature supported; PMID 10820003, 16189514
NPTN (Neuroplastin): listed by CellTalkDB, LIANA consensus, LRdb, NicheNet v2, OmniPath ligrecextra, Ramilowski 2015, iTALK; putative; PMID 32196115
AQP5 (Aquaporin-5): listed by CellTalkDB, ConnectomeDB2025, LIANA consensus, NicheNet v2; inferred from the human pair; PMID 18696337